DP 155
organism not stated, Comparative Toxicogenomics Database, MeSH C514017

DP 155 results in decreased activity of protein:
- PTGS2 (PMID 17627676)
